Bhalla2004_PKA_2003 (BioModels MODEL9079740062)

Publication: PMID 15298882

Compartments: default_compartment (size 1e-18); geometry (size 1e-12)

Species
- PKA_slash_R2C2 [geometry]: initial 0.5
- PKA_slash_PKA_minus_inhibitor [geometry]: initial 0.25
- PKA_slash_inhibited_minus_PKA [geometry]: initial 0
- PKA_slash_cAMP_dot_R2C2 [geometry]: initial 0
- PKA_slash_cAMP2_dot_R2C2 [geometry]: initial 0
- PKA_slash_cAMP3_dot_R2C2 [geometry]: initial 0
- PKA_slash_cAMP4_dot_R2C2 [geometry]: initial 0
- PKA_slash_cAMP4_dot_R2C [geometry]: initial 0
- PKA_slash_cAMP4_dot_R2 [geometry]: initial 0
- cAMP [geometry]: initial 0
- PKA_minus_active [geometry]: initial 0
- PKA_minus_active_slash_phosph_minus_PDE_slash_phosph_minus_PDE_cplx [geometry]: initial 0
- AC_slash_cAMP_minus_PDE [geometry]: initial 0.5
- AC_slash_cAMP_minus_PDE_slash_PDE_slash_PDE_cplx [geometry]: initial 0
- AC_slash_cAMP_minus_PDE_star_ [geometry]: initial 0
- AC_slash_cAMP_minus_PDE_star__slash_PDE_star__slash_PDE_star__cplx [geometry]: initial 0
- AC_slash_Gs_dot_AC [geometry]: initial 0
- AC_slash_AC [geometry]: initial 0.015
- GTP_dot_Ga [geometry]: initial 0
- Gs_slash_R [geometry]: initial 0.0833333
- Gs_slash_L_dot_R [geometry]: initial 0
- Gs_slash_GDP_dot_Gabc [geometry]: initial 1
- Gs_slash_L_dot_R_dot_GDP_dot_Gabc [geometry]: initial 0
- Gs_slash_GDP_dot_Ga [geometry]: initial 0
- Gs_slash_Gbg [geometry]: initial 0
- Gs_slash_R_dot_GDP_dot_Gabc [geometry]: initial 0
- AC_slash_ATP [geometry]: initial 5000; fixed. ATP is present in all cells between 2 and 10 mM. See Lehninger. It is assumed buffered since the metabolic activity will take care of its levels.
- AC_slash_AMP [geometry]: initial 1000; fixed. Assumed buffered to 1 mM. Value is irrelevant to simulation.
- Gs_slash_L [geometry]: initial 0; fixed. This ligand could be any of several which bind to the beta adrenergic receptor and other G-protein coupled receptors which activate AC. For the sake of argument, call it isoproterenol.

Reactions
1. PKA_slash_cAMP_minus_bind_minus_site_minus_B1: PKA_slash_R2C2 [geometry] + cAMP [geometry] <=> PKA_slash_cAMP_dot_R2C2 [geometry]
   rate = kf * PKA_slash_R2C2 * cAMP - kb * PKA_slash_cAMP_dot_R2C2
   with kf = 5.4e-11 litre^2 10^-6 mole^-1 second^-1, kb = 3.3e-11 litre second^-1
   Hasler et al FASEB J 6:2734-2741 1992 say Kd =1e-7M for type II, 5.6e-8 M for type I. Take mean which comes to 2e-13 #/cell Smith et al PNAS USA 78:3 1591-1595 1981 have better data. First kf/kb=2.1e7/M = 3.5e-5 (#/cell). Ogreid and Doskeland Febs Lett 129:2 287-292 1981 have figs suggesting time course of complete assoc is < 1 min.
2. PKA_slash_cAMP_minus_bind_minus_site_minus_B2: PKA_slash_cAMP_dot_R2C2 [geometry] + cAMP [geometry] <=> PKA_slash_cAMP2_dot_R2C2 [geometry]
   rate = kf * PKA_slash_cAMP_dot_R2C2 * cAMP - kb * PKA_slash_cAMP2_dot_R2C2
   with kf = 5.4e-11 litre^2 10^-6 mole^-1 second^-1, kb = 3.3e-11 litre second^-1
   For now let us set this to the same Km (1e-7M) as site B. This gives kf/kb = .7e-7M * 1e6 / (6e5^2) : 1/(6e5^2) = 2e-13:2.77e-12 Smith et al have better values. They say that this is cooperative, so the consts are now kf/kb =8.3e-4
3. PKA_slash_cAMP_minus_bind_minus_site_minus_A1: PKA_slash_cAMP2_dot_R2C2 [geometry] + cAMP [geometry] <=> PKA_slash_cAMP3_dot_R2C2 [geometry]
   rate = kf * PKA_slash_cAMP2_dot_R2C2 * cAMP - kb * PKA_slash_cAMP3_dot_R2C2
   with kf = 7.5e-11 litre^2 10^-6 mole^-1 second^-1, kb = 1.1e-10 litre second^-1
4. PKA_slash_cAMP_minus_bind_minus_site_minus_A2: cAMP [geometry] + PKA_slash_cAMP3_dot_R2C2 [geometry] <=> PKA_slash_cAMP4_dot_R2C2 [geometry]
   rate = kf * cAMP * PKA_slash_cAMP3_dot_R2C2 - kb * PKA_slash_cAMP4_dot_R2C2
   with kf = 7.5e-11 litre^2 10^-6 mole^-1 second^-1, kb = 3.25e-11 litre second^-1
5. PKA_slash_Release_minus_C1: PKA_slash_cAMP4_dot_R2C2 [geometry] <=> PKA_minus_active [geometry] + PKA_slash_cAMP4_dot_R2C [geometry]
   rate = kf * PKA_slash_cAMP4_dot_R2C2 - kb * PKA_minus_active * PKA_slash_cAMP4_dot_R2C
   with kf = 6e-11 litre second^-1, kb = 1.8e-11 litre^2 10^-6 mole^-1 second^-1
   This has to be fast, as the activation of PKA by cAMP is also fast. kf was 10
6. PKA_slash_Release_minus_C2: PKA_slash_cAMP4_dot_R2C [geometry] <=> PKA_minus_active [geometry] + PKA_slash_cAMP4_dot_R2 [geometry]
   rate = kf * PKA_slash_cAMP4_dot_R2C - kb * PKA_minus_active * PKA_slash_cAMP4_dot_R2
   with kf = 6e-11 litre second^-1, kb = 1.8e-11 litre^2 10^-6 mole^-1 second^-1
7. PKA_slash_inhib_minus_PKA: PKA_minus_active [geometry] + PKA_slash_PKA_minus_inhibitor [geometry] <=> PKA_slash_inhibited_minus_PKA [geometry]
   rate = kf * PKA_minus_active * PKA_slash_PKA_minus_inhibitor - kb * PKA_slash_inhibited_minus_PKA
   with kf = 6e-11 litre^2 10^-6 mole^-1 second^-1, kb = 1e-12 litre second^-1
   This has to be set to zero for matching the expts in vitro. In vivo we need to consider the inhibition though.
8. AC_slash_dephosph_minus_PDE: AC_slash_cAMP_minus_PDE_star_ [geometry] <=> AC_slash_cAMP_minus_PDE [geometry]
   rate = kf * AC_slash_cAMP_minus_PDE_star_ - kb * AC_slash_cAMP_minus_PDE
   with kf = 1e-13 litre second^-1, kb = 0 litre second^-1
   The rates for this are poorly constrained. In adipocytes (probably a different PDE) the dephosphorylation is complete within 15 min, but there are no intermediate time points so it could be much faster. Identity of phosphatase etc is still unknown.
9. AC_slash_Gs_minus_bind_minus_AC: AC_slash_AC [geometry] + GTP_dot_Ga [geometry] <=> AC_slash_Gs_dot_AC [geometry]
   rate = kf * AC_slash_AC * GTP_dot_Ga - kb * AC_slash_Gs_dot_AC
   with kf = 4.99998e-10 litre^2 10^-6 mole^-1 second^-1, kb = 1e-12 litre second^-1
   Half-max at around 3nM = kb/kf from fig 5 in Feinstein et al PNAS USA 88 10173-10177 1991 kf = kb/1800 = 5.56e-4 kb Ofer Jacobowitz thesis (Mount Sinai 1995) data indicates it is more like 2 nM.
10. Gs_slash_L_minus_bind_minus_R: Gs_slash_R [geometry] + Gs_slash_L [geometry] <=> Gs_slash_L_dot_R [geometry]
   rate = kf * Gs_slash_R * Gs_slash_L - kb * Gs_slash_L_dot_R
   with kf = 1.00002e-13 litre^2 10^-6 mole^-1 second^-1, kb = 1e-13 litre second^-1
   Ligand binding to receptor. From Gether et al JBC 270:28268-28275 (1995) the binding to the purified receptor is at about 1 uM, but the conformational change only happens at 30 uM. We\'ll take 1 uM for this, since it is already much weaker binding than to the R.Gs complex. The time-course from this paper appears remarkably slow, based on physiological data I estimate more like 10 sec.
11. Gs_slash_Activate_minus_Gs: Gs_slash_L_dot_R_dot_GDP_dot_Gabc [geometry] <=> Gs_slash_Gbg [geometry] + Gs_slash_L_dot_R [geometry] + GTP_dot_Ga [geometry]
   rate = kf * Gs_slash_L_dot_R_dot_GDP_dot_Gabc - kb * Gs_slash_Gbg * Gs_slash_L_dot_R * GTP_dot_Ga
   with kf = 2.5e-14 litre second^-1, kb = 0 litre^3 10^-6 mole^-2 second^-1
   This step combines several stages in GTP.Galpha release. From Berstein et al activation is at .35 - 0.7/min From Fay et al Biochem 30 5066-5075 1991 kf = .01/sec. From Brandt and Ross JBC 261(4):1656-1664 (1986) and Ransan et al Biochem J 283(2):519-524 (1992) rates around 2.5/min to 1.5/min are better.
12. Gs_slash_Trimerize_minus_Gs: Gs_slash_GDP_dot_Ga [geometry] + Gs_slash_Gbg [geometry] <=> Gs_slash_GDP_dot_Gabc [geometry]
   rate = kf * Gs_slash_GDP_dot_Ga * Gs_slash_Gbg - kb * Gs_slash_GDP_dot_Gabc
   with kf = 6e-12 litre^2 10^-6 mole^-1 second^-1, kb = 0 litre second^-1
   Negligible back-reaction.
13. Gs_slash_GTPase: GTP_dot_Ga [geometry] <=> Gs_slash_GDP_dot_Ga [geometry]
   rate = kf * GTP_dot_Ga - kb * Gs_slash_GDP_dot_Ga
   with kf = 6.6667e-14 litre second^-1, kb = 0 litre second^-1
   From Brandt and Ross JBC 261(4):1656-1664, rate is 4/min and is agonist independent. I treat this as irreversible.
14. Gs_slash_L_minus_bind_minus_R_dot_Gabc: Gs_slash_L [geometry] + Gs_slash_R_dot_GDP_dot_Gabc [geometry] <=> Gs_slash_L_dot_R_dot_GDP_dot_Gabc [geometry]
   rate = kf * Gs_slash_L * Gs_slash_R_dot_GDP_dot_Gabc - kb * Gs_slash_L_dot_R_dot_GDP_dot_Gabc
   with kf = 4.99998e-12 litre^2 10^-6 mole^-1 second^-1, kb = 1e-13 litre second^-1
   From Seifert et al Mol. Pharmacol 56:348-358 (1999) The EC50 for ISO is about 20 nM.
15. Gs_slash_R_minus_bind_minus_Gabc: Gs_slash_GDP_dot_Gabc [geometry] + Gs_slash_R [geometry] <=> Gs_slash_R_dot_GDP_dot_Gabc [geometry]
   rate = kf * Gs_slash_GDP_dot_Gabc * Gs_slash_R - kb * Gs_slash_R_dot_GDP_dot_Gabc
   with kf = 1.99998e-13 litre^2 10^-6 mole^-1 second^-1, kb = 1e-13 litre second^-1
   Receptor binding to Gs. Scale it to the same slow rates described by Fay et al for L.R to L.R.G. From detailed balance, Kd is 50.
16. Gs_slash_L_dot_R_minus_bind_minus_Gabc: Gs_slash_GDP_dot_Gabc [geometry] + Gs_slash_L_dot_R [geometry] <=> Gs_slash_L_dot_R_dot_GDP_dot_Gabc [geometry]
   rate = kf * Gs_slash_GDP_dot_Gabc * Gs_slash_L_dot_R - kb * Gs_slash_L_dot_R_dot_GDP_dot_Gabc
   with kf = 1.00002e-11 litre^2 10^-6 mole^-1 second^-1, kb = 1e-13 litre second^-1
   See Fay et al Biochem 30 5066-5075 1991. kf is 0.01/sec but does not account for Gs levels. kb is 0.0001/sec. The fraction of RG is about 50%, so we can estimate Kd at about the same as for Gs basal levels. This rate has to be faster since it has to feed GTP.Ga into the system faster than the GTPase. Waldhoer et al Mol Pharmacol 53:808-818 1988 say affinity for A1adenosine/Gi is 10 nM.
17. PKA_minus_active_slash_phosph_minus_PDE_1: AC_slash_cAMP_minus_PDE [geometry] + PKA_minus_active [geometry] <=> PKA_minus_active_slash_phosph_minus_PDE_slash_phosph_minus_PDE_cplx [geometry]
   rate = k1 * AC_slash_cAMP_minus_PDE * PKA_minus_active - k2 * PKA_minus_active_slash_phosph_minus_PDE_slash_phosph_minus_PDE_cplx
   with k1 = 6e-12 litre^2 10^-6 mole^-1 second^-1, k2 = 3.6e-11 litre second^-1
   See Bramson et al CRC crit rev Biochem 15:2 93-124. The rates there are for peptide substrates and too fast. Scaled down by a factor of 3 as per Cohen et al FEBS Lett 76:182-86 (1977).
18. PKA_minus_active_slash_phosph_minus_PDE_2: PKA_minus_active_slash_phosph_minus_PDE_slash_phosph_minus_PDE_cplx [geometry] => AC_slash_cAMP_minus_PDE_star_ [geometry] + PKA_minus_active [geometry]
   rate = k3 * PKA_minus_active_slash_phosph_minus_PDE_slash_phosph_minus_PDE_cplx
   with k3 = 9e-12 litre second^-1
19. AC_slash_cAMP_minus_PDE_slash_PDE_1: cAMP [geometry] + AC_slash_cAMP_minus_PDE [geometry] <=> AC_slash_cAMP_minus_PDE_slash_PDE_slash_PDE_cplx [geometry]
   rate = k1 * cAMP * AC_slash_cAMP_minus_PDE - k2 * AC_slash_cAMP_minus_PDE_slash_PDE_slash_PDE_cplx
   with k1 = 2.52e-12 litre^2 10^-6 mole^-1 second^-1, k2 = 4e-11 litre second^-1
   Best rates are from Conti et al Biochem 34 7979-7987 1995. Though these are for the Sertoli cell form, it looks like they carry nicely into alternatively spliced brain form. See Sette et al JBC 269:28 18271-18274 Km ~2 uM, Vmax est ~ 10 umol/min/mg for pure form. Brain protein is 93 kD but this was 67. So k3 ~10, k2 ~40, k1 ~4.2e-6
20. AC_slash_cAMP_minus_PDE_slash_PDE_2: AC_slash_cAMP_minus_PDE_slash_PDE_slash_PDE_cplx [geometry] => AC_slash_cAMP_minus_PDE [geometry]
   rate = k3 * AC_slash_cAMP_minus_PDE_slash_PDE_slash_PDE_cplx
   with k3 = 1e-11 litre second^-1
21. AC_slash_cAMP_minus_PDE_star__slash_PDE_star__1: cAMP [geometry] + AC_slash_cAMP_minus_PDE_star_ [geometry] <=> AC_slash_cAMP_minus_PDE_star__slash_PDE_star__slash_PDE_star__cplx [geometry]
   rate = k1 * cAMP * AC_slash_cAMP_minus_PDE_star_ - k2 * AC_slash_cAMP_minus_PDE_star__slash_PDE_star__slash_PDE_star__cplx
   with k1 = 5.04e-12 litre^2 10^-6 mole^-1 second^-1, k2 = 8e-11 litre second^-1
   This form has about twice the activity of the unphosphorylated form. See Sette et al JBC 269:28 18271-18274 1994. We\'ll ignore cGMP effects for now.
22. AC_slash_cAMP_minus_PDE_star__slash_PDE_star__2: AC_slash_cAMP_minus_PDE_star__slash_PDE_star__slash_PDE_star__cplx [geometry] => AC_slash_cAMP_minus_PDE_star_ [geometry]
   rate = k3 * AC_slash_cAMP_minus_PDE_star__slash_PDE_star__slash_PDE_star__cplx
   with k3 = 2e-11 litre second^-1
23. AC_slash_Gs_dot_AC_slash_cyclase: AC_slash_ATP [geometry] => cAMP [geometry]
   modifier: AC_slash_Gs_dot_AC [geometry] (raises the rate)
   rate = kcat * AC_slash_Gs_dot_AC * AC_slash_ATP / (Km + AC_slash_ATP)
   with kcat = 1.8e-11 litre second^-1, Km = 20 litre^-1 10^-6 mole
   See Feinstein et al PNAS 88:10173-10177, Jacobowitz et al JBC 286(6):3829-3832 Smigel, JBC 261(4):1976-1982 (1986)